LPS lipid A biosynthesis in Helicobacter pylori (strain P12)

Class: Bacterial outer membrane biogenesis

Member: Bifunctional protein GlmU, gene glmU (HPP12_0696), UniProt B6JLS1, EC 2.7.7.23, 2.3.1.157
  alpha-D-glucosamine 1-phosphate + acetyl-CoA = N-acetyl-alpha-D-glucosamine 1-phosphate + CoA + H(+) [RHEA:13725]
  N-acetyl-alpha-D-glucosamine 1-phosphate + UTP + H(+) = UDP-N-acetyl-alpha-D-glucosamine + diphosphate [RHEA:13509]
  Cofactors: Mg(2+)
  Location: Cytoplasm
  Function: Catalyzes the last two sequential reactions in the de novo biosynthetic pathway for UDP-N-acetylglucosamine (UDP-GlcNAc). The C-terminal domain catalyzes the transfer of acetyl group from acetyl coenzyme A to glucosamine-1-phosphate (GlcN-1-P) to produce N-acetylglucosamine-1-phosphate (GlcNAc-1-P), which is converted into UDP-GlcNAc by the transfer of uridine 5-monophosphate (from uridine 5-triphosphate), a reaction catalyzed by the N-terminal domain.
  Evidence for the pathway: by sequence model
Member: Lipid-A-disaccharide synthase, gene lpxB (HPP12_0867), UniProt B6JM91, EC 2.4.1.182
  a lipid X + a UDP-2-N,3-O-bis[(3R)-3-hydroxyacyl]-alpha-D-glucosamine = a lipid A disaccharide + UDP + H(+) [RHEA:67828]
  Function: Condensation of UDP-2,3-diacylglucosamine and 2,3-diacylglucosamine-1-phosphate to form lipid A disaccharide, a precursor of lipid A, a phosphorylated glycolipid that anchors the lipopolysaccharide to the outer membrane of the cell.
  Evidence for the pathway: by sequence model
